EC 1.3.1.19: cis-1,2-dihydrobenzene-1,2-diol dehydrogenase

Other names: cis-benzene glycol dehydrogenase
Class: Oxidoreductases (EC 1.-.-.-) > Acting on the CH-CH group of donors (EC 1.3.-.-) > With NAD(+) or NADP(+) as acceptor (EC 1.3.1.-)
Reaction catalysed:
- cis-1,2-dihydrobenzene-1,2-diol + NAD(+) = catechol + NADH + H(+)
Rhea reactions: cis-1,2-dihydrobenzene-1,2-diol + NAD(+) = catechol + NADH + H(+) (RHEA:15457); (1S,2R)-3-methylcyclohexa-3,5-diene-1,2-diol + NAD(+) = 3-methylcatechol + NADH + H(+) (RHEA:25193)
Pathways recorded on its proteins:
- Aromatic compound metabolism; benzene degradation; catechol from benzene (1)

Swiss-Prot proteins (1 in 1 organisms):
- Pseudomonas putida (Arthrobacter siderocapsulatus): bnzE (P08088)
